canonical marker
Organism: Homo sapiens
Source: PanglaoDB, flag

Members (3259):
1. 2, A2M, A4GALT, A7KBS4, AANAT, AARD, ABCA3, ABCB1, ABCB4, ABCB9, ABCC2, ABCC4, ABCC8, ABCC9, ABCD3, ABCG2, ABCG5, ABCG8, ACADM, ACADSB, ACAN, ACAT2, ACE, ACER2, ACER3, ACHE, ACKR1, ACKR3, ACLY, ACP5, ACSBG1, ACSL1, ACSL5, ACSS2, ACTA1, ACTA2, ACTC1, ACTG2, ACTN1, ACTN2, ACVR1C, ACVRL1, ADA2, ADAM10, ADAM12, ADAM19, ADAM21, ADAM28, ADAM8, ADAMDEC1
2. ADAMTS1, ADAMTS13, ADAMTS14, ADAMTS4, ADAMTS5, ADAMTS6, ADAMTS9, ADCY1, ADCYAP1, ADGRE1, ADGRE5, ADGRF5, ADGRG1, ADGRG3, ADGRG4, ADGRG5, ADGRL2, ADGRL4, ADH1A, ADH7, ADIPOQ, ADIPOR1, ADIPOR2, ADIRF, ADM, ADM2, ADORA2B, ADORA3, ADPGK, ADRA1B, ADRB1, ADRB2, ADRB3, AFF3, AFP, AGER, AGPAT1, AGR2, AGRP, AGT, AGXT2, AHR, AIF1, AIF1L, AIM2, AJUBA, AK4, AK7, AK8, AKAP12
3. AKAP5, AKR1B10, AKR1C1, AKR1C3, AKT1, AKT2, ALAS2, ALB, ALCAM, ALDH1A1, ALDH1A2, ALDH1A3, ALDH1L1, ALDH2, ALDH6A1, ALDOB, ALDOC, ALOX12, ALOX5, ALOX5AP, ALPI, ALPK3, ALPL, AMBP, AMH, AMHR2, AMPD1, AMY2B, ANG, ANGPT1, ANGPT2, ANGPT4, ANGPTL2, ANGPTL4, ANKRD1, ANKRD30A, ANKRD7, ANLN, ANO1, ANPEP, ANXA1, ANXA13, ANXA4, ANXA5, AOAH, AOC3, AP1S3, APBB1IP, APC, APLN
4. APLNR, APOA1, APOA2, APOA4, APOA5, APOB, APOBEC1, APOBEC2, APOBEC3A, APOC1, APOC3, APOD, APOE, APOH, APOLD1, APOM, AQP1, AQP10, AQP11, AQP2, AQP3, AQP4, AQP5, AQP6, AQP7, AQP8, AQP9, AR, ARC, AREG, ARG1, ARG2, ARHGAP10, ARHGAP24, ARHGDIB, ARHGEF15, ARID3A, ARID5A, ARID5B, ARL11, ARMCX3, ARRDC2, ARSG, ART3, ARX, ASB2, ASB5, ASCL1, ASCL2, ASCL3
5. ASGR1, ASIC1, ASIC3, ASIC5, ASL, ASMT, ASPA, ASPM, ASPN, ASPRV1, ASS1, ATF4, ATG16L1, ATG4B, ATIC, ATL2, ATOH1, ATP13A5, ATP2A2, ATP2A3, ATP2C2, ATP6V0A1, ATP6V0D2, ATP6V1B1, ATP6V1C2, ATP6V1G3, ATP7A, ATP7B, ATP8A1, ATRX, ATXN8OS, AURKB, AVIL, AVP, AVPR1A, AVPR2, AXIN2, AXL, AZGP1, B2KG20, B3GAT2, BAALC, BACE1, BACH2, BAIAP3, BANK1, BARX2, BATF3, BBS10, BCAM
6. BCAR3, BCAS1, BCAT2, BCHE, BCL11A, BCL2, BCL6, BCL7A, BDKRB1, BDKRB2, BDNF, BDP1, BEND5, BEST4, BEX1, BEX2, BGLAP, BGN, BHLHA15, BHLHE41, BHMT, BICD2, BIN2, BIRC2, BIRC3, BIRC5, BLK, BLNK, BMI1, BMP2, BMP4, BMP5, BMP7, BMPR2, BMX, BNC2, BNIP3, BPGM, BPIFA1, BRAF, BRCA1, BST1, BST2, BTBD17, BTG1, BTLA, BTN1A1, BTNL9, BYSL, C1QA
7. C1QB, C1QC, C1QL1, C1QTNF1, C1S, C1orf53, C1orf54, C2, C2orf88, C3, C3AR1, C4B, C5AR1, C7, CA1, CA2, CA4, CABLES1, CABS1, CACNA1D, CACNA1F, CACNA2D1, CACNA2D2, CACNG5, CADM1, CADM4, CALB1, CALB2, CALCA, CALCR, CALCRL, CALD1, CALML4, CALML5, CAMK2B, CAMK2D, CAMK2N1, CAMK4, CAMP, CARD10, CARD6, CARM1, CARTPT, CASQ2, CASR, CASZ1, CAV1, CAVIN1, CAVIN2, CBR1
8. CBS, CCDC141, CCK, CCKAR, CCKBR, CCL11, CCL14, CCL17, CCL19, CCL2, CCL20, CCL22, CCL23, CCL24, CCL25, CCL3, CCL4, CCL4L1, CCL5, CCL7, CCM2, CCN1, CCN2, CCN3, CCN4, CCN5, CCNB1, CCND2, CCR1, CCR10, CCR2, CCR3, CCR4, CCR5, CCR6, CCR7, CCR8, CCR9, CCRL2, CD109, CD14, CD163, CD163L1, CD177, CD180, CD19, CD1A, CD1B, CD1C, CD1D
9. CD2, CD200, CD200R1, CD207, CD209, CD22, CD226, CD24, CD244, CD247, CD248, CD27, CD274, CD28, CD2AP, CD300A, CD300LG, CD33, CD34, CD36, CD37, CD38, CD3D, CD3E, CD3G, CD4, CD40, CD40LG, CD44, CD46, CD47, CD48, CD5, CD52, CD53, CD55, CD59, CD5L, CD6, CD68, CD69, CD7, CD72, CD74, CD79A, CD79B, CD80, CD81, CD82, CD83
10. CD84, CD86, CD8A, CD9, CD93, CD99, CDC42BPA, CDC42EP4, CDCP1, CDH1, CDH11, CDH13, CDH15, CDH17, CDH2, CDH4, CDH5, CDH9, CDHR2, CDKN1C, CDKN2D, CDKN3, CDO1, CEACAM1, CEACAM8, CEBPA, CEBPB, CEBPD, CEL, CELA1, CELA2A, CELA3A, CELA3B, CELF6, CELSR2, CENPA, CENPF, CFAP44, CFB, CFD, CFP, CFTR, CGA, CHAD, CHAT, CHEK1, CHGA, CHGB, CHIA, CHIT1
11. CHMP1A, CHN2, CHODL, CHRM3, CHRNA3, CHRNB4, CHST1, CHSY1, CIB1, CIDEA, CIDEC, CIMAP1B, CITED1, CKAP4, CKB, CKM, CKMT2, CLCNKA, CLCNKB, CLDN1, CLDN10, CLDN11, CLDN14, CLDN15, CLDN16, CLDN18, CLDN19, CLDN2, CLDN4, CLDN5, CLDN6, CLDN7, CLDN8, CLEC10A, CLEC12A, CLEC14A, CLEC1B, CLEC2D, CLEC3B, CLEC4C, CLEC4D, CLEC4E, CLEC4F, CLEC4G, CLEC7A, CLEC9A, CLIC3, CLIC4, CLIC5, CLIC6
12. CLPS, CLTRN, CLU, CMA1, CMAHP, CMKLR1, CMTM5, CMTM8, CNGA1, CNGA3, CNGB1, CNN1, CNP, CNR1, CNR2, CNTF, COBL, COG7, COL10A1, COL11A1, COL11A2, COL12A1, COL14A1, COL15A1, COL1A1, COL1A2, COL22A1, COL23A1, COL25A1, COL2A1, COL3A1, COL4A1, COL4A2, COL4A3, COL4A4, COL4A5, COL5A1, COL5A2, COL6A1, COL6A2, COL6A3, COL8A1, COL9A1, COLEC11, COLEC12, COMP, COPZ2, CORIN, CORO2B, COX4I2
13. COX6A2, CP, CPA1, CPA2, CPA3, CPB1, CPE, CPM, CPNE5, CPPED1, CPS1, CPT1A, CPT1B, CPXM1, CR2, CRABP1, CRB1, CRB2, CREB1, CREB3L1, CREB3L2, CREB3L3, CREB5, CREM, CRH, CRHBP, CRHR1, CRIPTO, CRLF1, CRLF2, CRMP1, CROCC, CRP, CRTAC1, CRX, CRYAB, CRYBA2, CRYL1, CRYM, CSF1R, CSF2, CSF2RB, CSF3, CSF3R, CSN1S1, CSN2, CSN3, CSPG4, CSPG5, CSRP3
14. CST7, CST9, CSTB, CTH, CTHRC1, CTLA4, CTNNAL1, CTNNB1, CTNND1, CTNS, CTRB1, CTRB2, CTRC, CTSA, CTSD, CTSE, CTSG, CTSH, CTSK, CTSS, CTSW, CUL5, CUX2, CX3CL1, CX3CR1, CXCL1, CXCL10, CXCL12, CXCL14, CXCL16, CXCL17, CXCL2, CXCL6, CXCL8, CXCR1, CXCR2, CXCR3, CXCR4, CXCR5, CXCR6, CYBA, CYBB, CYBRD1, CYCS, CYP11A1, CYP11B2, CYP17A1, CYP19A1, CYP1A1, CYP1A2
15. CYP1B1, CYP24A1, CYP27A1, CYP27B1, CYP2A6, CYP2A7, CYP2B6, CYP2C19, CYP2C9, CYP2D6, CYP2E1, CYP2U1, CYP3A4, CYP3A7, CYP4B1, CYP7A1, CYSLTR1, CYTH4, CYTL1, DAB1, DAB2, DACH1, DAO, DAPP1, DAZL, DBH, DBI, DBNDD2, DCDC2, DCLK1, DCLK3, DCN, DCSTAMP, DCT, DCX, DDC, DDN, DDR1, DDR2, DDX3Y, DDX4, DEFA1B, DEFA3, DEFA5, DEFA6, DEFB1, DEFB103B, DEFB119, DENND5B, DEPP1
16. DEPTOR, DERL3, DES, DGAT1, DGAT2, DGKI, DHH, DIABLO, DIAPH2, DIO1, DIO2, DKK3, DLG4, DLK1, DLL1, DLL3, DLL4, DLX1, DLX2, DLX5, DMBT1, DMC1, DMKN, DMPK, DMRT2, DNAH6, DNASE1L3, DNASE2B, DNM3, DNMT3B, DOC2B, DOCK1, DOCK2, DOCK5, DOK2, DPEP1, DPP4, DPPA2, DPPA3, DPPA4, DPPA5, DPT, DPY19L1, DPYSL5, DRAM1, DRAXIN, DRC12, DRD2, DRD3, DRD4
17. DSC3, DSG2, DSG4, DUOXA2, DUSP1, DUSP15, DUSP2, DUSP4, DUSP5, DYNC1I1, DYNC2I1, DYNLT1, DYSF, E2F8, EAF2, EBF1, EBF2, EBF3, ECE1, ECSCR, EDARADD, EDN3, EDNRA, EDNRB, EDRF1, EFEMP1, EFNA2, EFNA5, EFNB1, EFNB2, EFNB3, EGF, EGFL6, EGFL7, EGFL8, EGFR, EGLN3, EGR1, EGR3, EGR4, EHD2, EHD3, EHD4, EHF, EID2, ELANE, ELAVL3, ELF1, ELF3, ELK3
18. ELN, ELOVL2, ELOVL3, ELOVL7, EMC2, EMC7, EMCN, EML1, EMP1, EMP2, EMX1, EMX2, EN1, ENAH, ENC1, ENG, ENKUR, ENO2, ENO3, ENPEP, ENPP1, ENPP2, ENPP3, ENPP6, ENTPD1, ENTPD2, ENTPD5, EOMES, EPAS1, EPB41, EPB41L2, EPB41L4B, EPB41L5, EPB42, EPCAM, EPHA3, EPHA4, EPHB1, EPHB2, EPHB4, EPHX2, EPN2, EPO, EPOR, EPS8, EPSTI1, EPX, ERAS, ERBB4, ERCC1
19. ERG, ERMN, ERN1, ERO1A, ERO1B, ERVFRD-1, ESAM, ESM1, ESPN, ESR1, ESRP1, ESRRB, ESRRG, ESYT3, ETF1, ETS1, ETV1, ETV5, ETV6, EVX1, EXO1, EXOC3L1, EXT1, EYA4, EZH1, EZH2, EZR, F10, F11R, F13A1, F2R, F2RL1, F5, F7, F8, FA2H, FABP1, FABP2, FABP4, FABP5, FABP6, FABP7, FABP9, FADS1, FADS2, FAH, FAHD1, FAM124A, FAM167B, FAP
20. FAR2, FAS, FASLG, FASN, FAT1, FAXDC2, FBLN2, FBLN5, FBN1, FBP1, FBXO15, FBXO9, FCER1A, FCER2, FCGR1A, FCGR2A, FCGR2B, FCGR3A, FCGR3B, FCMR, FCN1, FCN2, FCN3, FCRL2, FERMT3, FEV, FEZF2, FFAR1, FFAR2, FFAR3, FFAR4, FGA, FGB, FGD2, FGD5, FGF1, FGF10, FGF18, FGF2, FGF23, FGF4, FGF7, FGFBP2, FGFR1, FGFR2, FGFR3, FGFR4, FGG, FGL1, FGL2
21. FGR, FHL1, FHL2, FILIP1L, FKBP10, FKBP6, FLG, FLI1, FLNA, FLNC, FLOT2, FLT1, FLT3, FLT4, FMNL1, FMO1, FMO2, FMOD, FN1, FOLR1, FOLR2, FOS, FOSB, FOSL2, FOXA1, FOXA2, FOXA3, FOXC1, FOXC2, FOXD1, FOXD2, FOXD3, FOXE1, FOXF1, FOXF2, FOXI1, FOXJ1, FOXL2, FOXM1, FOXN4, FOXO1, FOXO4, FOXP1, FOXP3, FOXP4, FPR1, FRAS1, FRK, FRZB, FSHB
22. FSHR, FST, FSTL1, FSTL3, FTL, FUOM, FUT4, FUT9, FXYD2, FXYD4, FXYD5, FYN, FZD1, FZD2, FZD4, G0S2, G6PC1, G6PC2, G6PD, GABBR1, GABRA1, GABRA5, GABRB3, GABRG2, GAD1, GAD2, GADD45B, GAL, GALC, GALNT5, GALNT6, GAMT, GAP43, GAPDHS, GAS6, GASK1B, GAST, GATA1, GATA2, GATA3, GATA4, GATA6, GBA2, GBP1, GC, GCDH, GCG, GCGR, GCK, GCM2
23. GDA, GDF10, GDF15, GDF3, GDNF, GEM, GFAP, GFI1, GFI1B, GFRA1, GFRA2, GFRA3, GGT1, GGT6, GGT7, GH1, GHR, GHRL, GHRLOS, GHSR, GIMAP5, GIP, GJA1, GJA4, GJA5, GJB1, GJB2, GJB3, GJB4, GJB6, GJC1, GJC2, GJC3, GJD2, GLI3, GLP1R, GLP2R, GLS, GLUL, GLYAT, GLYCAM1, GNAI1, GNAI2, GNAT3, GNAZ, GNB4, GNG11, GNG13, GNG2, GNG7
24. GNGT1, GNGT2, GNL3, GNLY, GNRHR, GOLIM4, GOLT1A, GP1BA, GP1BB, GP2, GP5, GP9, GPAT4, GPBAR1, GPC3, GPC4, GPC5-AS1, GPER1, GPIHBP1, GPM6A, GPNMB, GPR119, GPR132, GPR17, GPR171, GPR18, GPR182, GPR183, GPR25, GPR34, GPR37, GPR37L1, GPR50, GPR62, GPR68, GPRC5A, GPRC6A, GPX1, GPX2, GRAMD2A, GRAP2, GRB14, GREM1, GRIA1, GRIA4, GRID2, GRIK2, GRIN2B, GRIN2D, GRIN3A
25. GRK2, GRM1, GRM3, GRM4, GRM5, GRM6, GRM8, GRP, GRSF1, GSN, GSTA1, GSTA2, GSTA4, GSTM3, GSTM5, GSTT1, GSTZ1, GUCA2A, GUCA2B, GULP1, GUSBP11, GYPA, GYPB, GYPC, GZMA, GZMB, GZMH, GZMK, GZMM, H1-3, H1-7, H2AC4, H2AC6, H2AX, H2AZ1, H2BC12, H2BC7, H3C11, H6PD, HAAO, HAL, HAMP, HAND1, HAND2, HAPLN2, HAR1A, HAS1, HBB, HCK, HDAC11
26. HDC, HEPACAM, HES1, HES5, HEXIM1, HEY1, HEY2, HEYL, HFE, HGD, HGF, HHEX, HHIP, HIF1A, HIGD1B, HILPDA, HIP1R, HIVEP2, HK2, HLA-A, HLA-B, HLA-C, HLA-DMA, HLA-DMB, HLA-DOB, HLA-DPA1, HLA-DPB1, HLA-DQB1, HLA-DRA, HLA-DRB1, HLA-DRB5, HLA-G, HLF, HLX, HMBOX1, HMG20A, HMGA1, HMGA2, HMGB2, HMGB3, HMGCS1, HMGCS2, HMOX1, HMOX2, HNF1B, HNF4A, HOOK1, HOPX, HOXB5, HOXC10
27. HOXC13, HOXC8, HOXC9, HP, HPGD, HPGDS, HPR, HRH1, HRH2, HS2ST1, HS3ST1, HS3ST3A1, HS6ST2, HSD11B1, HSD11B2, HSD17B1, HSD17B3, HSD3B1, HSPA13, HSPA2, HSPB1, HSPB6, HSPB7, HSPB8, HSPBAP1, HSPG2, HTR1B, HTR3A, HTRA1, HTRA2, HYAL2, I7HJS4, IAPP, IBSP, ICAM1, ICAM2, ICAM5, ICOS, ID1, ID2, ID3, ID4, IDO1, IDS, IFI27, IFIT1, IFIT3, IFITM1, IFITM3, IFNA10
28. IFNAR2, IFNG, IGBP1, IGF1, IGF1R, IGF2, IGFBP2, IGFBP3, IGFBP5, IGFBP6, IGFBP7, IGFBPL1, IGHA1, IGHA2, IGHD, IGHE, IGHG1, IGHG2, IGHG3, IGHG4, IGHM, IGKC, IGLC2, IGLC3, IGLC7, IGLL1, IGLV3-1, IGSF1, IHH, IKZF2, IL10, IL10RA, IL11RA, IL12RB1, IL12RB2, IL13, IL13RA1, IL16, IL17A, IL17F, IL17RA, IL17RB, IL18R1, IL1A, IL1B, IL1R1, IL1R2, IL1RL1, IL1RN, IL21R
29. IL22, IL23A, IL24, IL25, IL2RA, IL2RB, IL2RG, IL32, IL33, IL3RA, IL4, IL4R, IL5, IL5RA, IL6, IL6ST, IL7, IL7R, ILK, INA, INF2, INHA, INHBA, INHBB, INMT, INPP4B, INS, INSL3, INSL5, INSR, INSRR, IQGAP2, IRAG1, IRAG2, IRAK3, IRF2, IRF3, IRF4, IRF5, IRF6, IRF7, IRF8, IRX1, IRX2, IRX3, ISG20, ISL1, ISX, ITGA1, ITGA2
30. ITGA2B, ITGA3, ITGA4, ITGA5, ITGA6, ITGA7, ITGA8, ITGA9, ITGAE, ITGAL, ITGAM, ITGAV, ITGAX, ITGB1, ITGB2, ITGB3, ITGB4, ITGB5, ITGB7, ITGB8, ITIH3, ITIH5, ITK, ITLN1, ITM2B, ITM2C, ITPR2, ITPR3, IVL, IYD, JAG1, JAK2, JAML, JAZF1, JCHAIN, JPH2, JPH3, JUNB, KANK1, KCNA1, KCNA3, KCNAB1, KCNB1, KCNB2, KCND2, KCND3, KCNE3, KCNG2, KCNH2, KCNIP2
31. KCNIP3, KCNJ1, KCNJ10, KCNJ11, KCNJ16, KCNJ2, KCNJ8, KCNK16, KCNK3, KCNK9, KCNMA1, KCNMB1, KCNN2, KCNN4, KCNQ1, KCNQ2, KCNQ3, KCNT1, KDELR3, KDR, KEL, KHDC3L, KHK, KIF13B, KIF1C, KIF5B, KIF6, KIFBP, KIR2DL1, KIR3DL1, KIT, KITLG, KL, KLC2, KLF1, KLF15, KLF2, KLF3, KLF4, KLF5, KLF6, KLF9, KLHL2, KLHL41, KLHL6, KLK1, KLK3, KLK6, KLRB1, KLRC1
32. KLRC2, KLRD1, KLRF1, KLRG1, KLRK1, KMO, KMT5A, KRT1, KRT10, KRT13, KRT14, KRT15, KRT17, KRT18, KRT19, KRT20, KRT23, KRT3, KRT36, KRT37, KRT4, KRT5, KRT6B, KRT7, KRT8, KRT81, KRT84, KRT86, L1CAM, L1TD1, LAD1, LAG3, LAIR2, LAMA3, LAMA5, LAMB1, LAMB2, LAMB3, LAMC1, LAMC2, LAMP3, LAMP5, LAPTM5, LAT, LBP, LCAT, LCK, LCN2, LCORL, LCT
33. LDB2, LEF1, LEP, LEPR, LGALS12, LGALS2, LGALS3, LGALS4, LGALS7B, LGALS8, LGR4, LGR5, LGR6, LHB, LHCGR, LHFPL3, LHX1, LHX2, LHX3, LHX5, LHX6, LHX8, LIF, LIFR, LILRA4, LILRA5, LILRB1, LILRB4, LIMA1, LIME1, LINC00926, LIPC, LIPG, LMNA, LMNB1, LMO2, LMO3, LMO7, LMOD1, LMX1A, LMX1B, LOX, LOXL2, LOXL4, LPCAT1, LPCAT2, LPIN1, LRATD1, LRG1, LRIG1
34. LRP1, LRP2, LRP4, LRP5, LRP8, LRRC32, LRRC49, LRRC66, LRRN4, LSAMP, LST1, LTA4H, LTB, LTB4R, LTBR, LTC4S, LTF, LUC7L2, LUM, LUZP2, LY6D, LY75, LY86, LYL1, LYPD8, LYST, LYVE1, LYZ, MACROH2A1, MADCAM1, MAF, MAFA, MAFB, MAFF, MAFG, MAG, MAGED1, MAGI2, MAN1A1, MANEA, MANF, MAOA, MAOB, MAP2, MAP3K20, MAP3K7CL, MAP3K8, MAPK1, MAPK14, MAPK7
35. MAPT, MARCHF1, MARCKSL1, MARCO, MARK2, MASP2, MAST1, MATK, MATN1, MATN2, MATN3, MATN4, MB, MBL2, MBOAT1, MBP, MC1R, MC2R, MC4R, MCAM, MCC, MCEMP1, MCOLN3, MCTP2, MDK, MECOM, MECP2, MEDAG, MEF2C, MEFV, MEG3, MEIG1, MEIS1, MEIS2, MEN1, MEOX1, MEOX2, MEP1A, MERTK, MESP1, MEST, MET, METRN, METRNL, MEX3B, MFAP2, MFAP5, MFGE8, MFN2, MFNG
36. MFSD2A, MFSD2B, MGLL, MGMT, MGP, MGST1, MHRT, MIA, MICAL3, MIER3, MILR1, MIOX, MITF, MKI67, MLANA, MLH3, MLN, MLPH, MME, MMP11, MMP12, MMP13, MMP14, MMP2, MMP23B, MMP28, MMP3, MMP7, MMP8, MMP9, MMRN1, MMRN2, MNDA, MNX1, MOG, MOGAT2, MPIG6B, MPL, MPO, MPTX1, MPZ, MPZL1, MRC1, MRC2, MRGPRX1, MRGPRX2, MRO, MROH7, MRPL14, MRPS18C
37. MRTFB, MS4A1, MS4A2, MS4A3, MS4A4A, MS4A6A, MS4A7, MS4A8, MSI1, MSLN, MSMO1, MSR1, MSRB3, MSTN, MSX1, MT2A, MTF1, MTTP, MUC1, MUC13, MUC16, MUC17, MUC2, MUC20, MUC3A, MUC4, MUC5AC, MUC5B, MUSK, MUSTN1, MX1, MYADM, MYB, MYBPC1, MYBPC3, MYCN, MYCT1, MYD88, MYF5, MYF6, MYH11, MYH6, MYH7, MYH7B, MYL2, MYL3, MYL4, MYL7, MYL9, MYLK
38. MYLK4, MYO1A, MYO1B, MYO1C, MYO1D, MYO1E, MYO1G, MYO5A, MYOC, MYOD1, MYOG, MYOM2, MYOZ2, MYRF, MZB1, Mgu, NAAA, NACC1, NANOG, NAP1L1, NAPSA, NAT1, NCAM1, NCAN, NCEH1, NCF1, NCOA4, NCOA5, NCOR2, NCR1, NCR3, NCS1, NDN, NDNF, NDRG1, NDST2, NDUFA4L2, NEBL, NECAB2, NEFH, NEFM, NEK6, NEO1, NES, NEU4, NEUROD1, NEUROD6, NEUROG1, NEUROG2, NEUROG3
39. NEXN, NF1, NF2, NFAT5, NFATC1, NFATC2, NFATC3, NFE2, NFE2L3, NFIB, NFIC, NFIL3, NFKB1, NGF, NGFR, NHERF2, NIBAN2, NIBAN3, NINJ2, NIPAL4, NKAIN4, NKG7, NKX2-1, NKX2-2, NKX2-3, NKX2-5, NKX3-1, NKX6-1, NKX6-2, NLRP3, NLRP6, NMB, NMBR, NME4, NMU, NNAT, NNMT, NNT, NOD1, NOD2, NOG, NOS1, NOS2, NOS3, NOSTRIN, NOTCH1, NOTCH2, NOTCH3, NOTCH4, NOX4
40. NOX5, NPC1, NPC1L1, NPFF, NPHS1, NPHS2, NPIPB15, NPL, NPNT, NPPA, NPPB, NPPC, NPR1, NPR3, NPSR1, NPTX2, NPY, NPY1R, NQO1, NR1D1, NR1H2, NR1H3, NR1H4, NR2F6, NR3C1, NR3C2, NR4A1, NR4A2, NR4A3, NR5A2, NR6A1, NREP, NRG4, NRGN, NRN1, NRP1, NRP2, NRXN3, NT5C3A, NT5E, NTNG1, NTRK1, NTRK3, NTS, NTSR2, NUCB2, NUSAP1, NXF3, NXPH1, O08692
41. O35164, O35622, O35660, O35744, O35936, O55186, O70165, O88575, OAF, OAS1, OCIAD1, OCLN, ODF2, OGN, OIT3, OLFM4, OLFML1, OLFML3, OLIG1, OLIG2, OLIG3, OMG, OMP, ONECUT1, ONECUT2, OPALIN, OPRK1, OPRM1, OPTN, ORM1, OSBPL5, OSBPL8, OSCAR, OSGIN1, OSM, OST4, OTC, OTUB2, OTUD1, OTULINL, OXGR1, OXTR, P00688, P01173, P01325, P01326, P01921, P04230, P04231, P04939
42. P05214, P05533, P06281, P06342, P06343, P06345, P06346, P08074, P08905, P0CW02, P0CW03, P12399, P12791, P13373, P13634, P14483, P15119, P16015, P17897, P18468, P18469, P20693, P20826, P20937, P21447, P21812, P22272, P27784, P27811, P27812, P27814, P28651, P2RX4, P2RX5, P2RX7, P2RY1, P2RY10, P2RY12, P2RY13, P2RY14, P2RY6, P33267, P35230, P35461, P43430, P45376, P4HA1, P4HTM, P51670, P58710
43. P62810, P70675, P86547, PACSIN1, PADI2, PADI4, PAH, PALLD, PALMD, PAPSS2, PARD3B, PARD6G, PARM1, PARN, PARP1, PARP14, PARVB, PAWR, PAX2, PAX3, PAX4, PAX5, PAX6, PAX7, PBX1, PBX2, PBX3, PCAT19, PCBD1, PCDH12, PCDH15, PCDH7, PCK1, PCLO, PCNA, PCP4, PCP4L1, PCSK1, PCSK2, PCSK6, PCSK9, PDCD1LG2, PDE10A, PDE1A, PDE1C, PDE2A, PDE3A, PDE3B, PDE4D, PDE4DIP
44. PDE6B, PDE6C, PDE8A, PDGFB, PDGFD, PDGFRA, PDGFRB, PDK1, PDK3, PDLIM1, PDLIM3, PDLIM5, PDPN, PDX1, PDZD4, PDZK1, PDZK1IP1, PDZRN3, PECAM1, PEG3, PEMT, PENK, PERP, PEX5L, PF4, PFKFB2, PFKFB3, PFN1, PGAM2, PGC, PGK2, PGLYRP1, PGR, PHEX, PHF1, PHF13, PHF7, PHGR1, PHLDA1, PHOX2B, PI16, PIAS1, PIEZO1, PIEZO2, PIGR, PIGY, PIK3C2A, PIKFYVE, PILRA, PIP
45. PIR, PITX2, PITX3, PIWIL1, PIWIL2, PIWIL4, PKD2, PKD2L1, PKP1, PKP3, PLA2G1B, PLA2G2A, PLA2G7, PLAC8, PLAT, PLAU, PLAUR, PLBD1, PLCB2, PLCD4, PLCE1, PLD1, PLD2, PLEC, PLEK, PLEKHG5, PLEKHH1, PLEKHH2, PLG, PLIN1, PLIN2, PLK3, PLLP, PLN, PLOD2, PLP1, PLSCR1, PLTP, PLVAP, PLXDC2, PLXNA1, PLXNB1, PMEL, PMEPA1, PML, PMP22, PNISR, PNLIP, PNLIPRP1, PNLIPRP2
46. PNMT, PNOC, PNPLA2, PODXL, POMC, PON3, POSTN, POU1F1, POU2AF1, POU2F3, POU3F1, POU3F4, POU4F1, POU4F2, POU4F3, POU5F1, POU6F2, PPARA, PPARD, PPARG, PPARGC1A, PPBP, PPDPF, PPIB, PPIC, PPL, PPP1R14A, PPP1R14C, PPP1R1B, PPY, PPY2P, PRAP1, PRDM1, PRDM14, PRDM16, PRDX6, PREX1, PRF1, PRG2, PRG3, PRG4, PRKAR2B, PRKCA, PRKCB, PRKCD, PRKCG, PRKCH, PRKCZ, PRKN, PRL
47. PRLR, PRM1, PRM2, PRM3, PRMT8, PRND, PRNP, PROCR, PROK2, PROKR2, PROM1, PROS1, PROX1, PRPH, PRRG4, PRRX1, PRSS1, PRSS12, PRSS2, PRSS3, PRSS56, PRTN3, PRUNE2, PRX, PRXL2C, PSAP, PSG2, PSTPIP1, PTCH1, PTCRA, PTF1A, PTGDR2, PTGDS, PTGER2, PTGER3, PTGER4, PTGES, PTGFR, PTGS1, PTGS2, PTH, PTH1R, PTHLH, PTK2B, PTN, PTPN11, PTPRA, PTPRB, PTPRC, PTPRCAP
48. PTPRE, PTPRO, PTPRS, PTX3, PUM2, PVALB, PXDC1, PXK, PYGO2, PYHIN1, PYY, Q00896, Q02862, Q3KNA1, Q3UG61, Q3US17, Q45VN2, Q5G865, Q5G866, Q5UKY4, Q60652, Q60654, Q60682, Q60854, Q62401, Q64016, Q64329, Q64444, Q6DFV6, Q6KAS7, Q70KL2, Q78JN3, Q80SW5, Q80TS5, Q8C1N8, Q8C1P2, Q8C1T8, Q8CI85, Q8CJ26, Q8CJ91, Q8CJC7, Q8K426, Q8K442, Q8VCA0, Q8VD98, Q91WP6, Q91WW2, Q91WW4, Q91ZC6, Q91ZE5
49. Q91ZX1, Q920G3, Q99J94, Q99JB4, Q99N05, Q99N10, Q9D154, Q9D6N1, Q9DAN8, Q9DCY0, Q9EP95, Q9EP96, Q9JJP2, Q9JKE1, Q9JKF4, Q9QX15, Q9QYS9, Q9QZ15, Q9QZA0, Q9WU67, Q9WVL7, Q9WVT6, Q9Z0S4, RAB20, RAB27B, RAB30, RAB38, RAB3A, RAB3B, RAB3D, RAB7B, RAC2, RADIL, RALGPS2, RAMP3, RAP1A, RAP1B, RAPGEF2, RARRES2, RASD1, RASGRP2, RASGRP3, RASIP1, RASL12, RAX, RBFOX1, RBFOX3, RBM24, RBP1, RBP2
50. RBP4, RBP7, RBPJ, RBPJL, RBPMS, RBPMS2, RCAN1, RCVRN, RDH10, RDH12, REG1A, REG1B, REG3A, REG3G, REG4, REL, RELB, RELN, REN, RESP18, RETN, RFX2, RFX6, RGCC, RGS1, RGS10, RGS13, RGS16, RGS18, RGS2, RGS4, RGS5, RGS7BP, RHAG, RHBG, RHCG, RHD, RHO, RHOB, RHPN1, RIIAD1, RIMBP2, RIMS1, RIN1, RIOK2, RIPK2, RIPK3, RIPK4, RLBP1, RNASE1
51. RNASE2, RNASE3, RNASE6, RND1, RND2, RND3, RNF128, RNF180, RNF182, RNF186, RNF39, ROBO1, ROBO4, ROCK1, ROM1, ROR1, RORA, RPL23A, RPP25L, RPRM, RRAD, RSBN1L, RSPO1, RTKN2, RTL8B, RTN4, RUNX1, RUNX2, RUNX3, RUVBL1, RXRB, RXRG, RYR1, RYR2, S100A10, S100A13, S100A14, S100A16, S100A4, S100A6, S100A7, S100A8, S100A9, S100B, S100G, S1PR1, S1PR5, SAA2, SAA4, SAG
52. SALL1, SALL3, SALL4, SAMD3, SAMD5, SAMSN1, SAT2, SATB2, SBSN, SCARA5, SCARB1, SCARF1, SCD, SCGB1A1, SCGB2A1, SCGB3A1, SCGB3A2, SCGN, SCIMP, SCIN, SCN10A, SCN2B, SCN3A, SCN7A, SCNN1A, SCNN1B, SCNN1G, SCRG1, SCRIB, SCT, SCTR, SCX, SDC1, SDC2, SDC3, SEC14L3, SEC14L5, SEC16B, SEC24D, SELE, SELENOP, SELL, SELP, SELPLG, SEMA3B, SEMA3C, SEMA3D, SEMA3E, SEMA3G, SEMA4A
53. SEMA4D, SEMA6D, SEMA7A, SEPTIN4, SEPTIN6, SEPTIN9, SERPINA1, SERPINA3, SERPINA5, SERPINB1, SERPINB3, SERPINB4, SERPINB5, SERPINB9, SERPINE1, SERPINE2, SERPINF1, SERPINF2, SERPING1, SERPINH1, SERTM1, SFN, SFRP2, SFRP4, SFTA2, SFTPA1, SFTPB, SFTPC, SFTPD, SGCE, SGIP1, SGK1, SGK2, SGK3, SGPL1, SGPP1, SH2D2A, SH2D4A, SH3BGR, SH3BGRL, SH3BGRL2, SH3GL2, SH3RF2, SHBG, SHISA2, SHOX, SI, SIGLEC1, SIGLEC10, SIGLEC6
54. SIGLEC7, SIGLEC8, SIK1, SIRPA, SIRT1, SIRT3, SIRT7, SIT1, SIX1, SIX2, SIX3, SKAP1, SKI, SLAMF1, SLAMF6, SLAMF7, SLAMF8, SLAMF9, SLBP, SLC10A1, SLC10A2, SLC11A1, SLC11A2, SLC12A1, SLC12A2, SLC12A3, SLC12A5, SLC12A7, SLC13A1, SLC13A3, SLC14A1, SLC14A2, SLC15A1, SLC15A3, SLC15A4, SLC16A11, SLC16A2, SLC16A3, SLC16A9, SLC17A1, SLC17A3, SLC17A6, SLC17A7, SLC17A8, SLC17A9, SLC18A1, SLC18A2, SLC18A3, SLC1A1, SLC1A2
55. SLC1A3, SLC1A5, SLC1A6, SLC22A1, SLC22A12, SLC22A13, SLC22A3, SLC22A6, SLC22A7, SLC22A8, SLC23A1, SLC23A3, SLC25A19, SLC25A28, SLC25A29, SLC25A31, SLC25A37, SLC25A38, SLC25A46, SLC25A47, SLC26A11, SLC26A3, SLC26A4, SLC26A7, SLC26A8, SLC28A1, SLC28A2, SLC29A1, SLC2A1, SLC2A2, SLC2A3, SLC2A4, SLC2A5, SLC30A10, SLC30A2, SLC30A8, SLC31A2, SLC32A1, SLC34A1, SLC34A2, SLC35D3, SLC36A2, SLC36A4, SLC37A2, SLC38A11, SLC38A3, SLC38A5, SLC39A11, SLC39A12, SLC39A14
56. SLC39A5, SLC3A1, SLC40A1, SLC45A3, SLC47A1, SLC4A1, SLC4A10, SLC4A2, SLC4A4, SLC4A8, SLC51A, SLC51B, SLC5A1, SLC5A12, SLC5A2, SLC5A7, SLC5A8, SLC6A1, SLC6A11, SLC6A16, SLC6A18, SLC6A19, SLC6A2, SLC6A3, SLC6A4, SLC6A5, SLC6A6, SLC6A9, SLC7A10, SLC7A13, SLC7A5, SLC7A9, SLC8A1, SLC9A8, SLC9B2, SLCO1C1, SLCO2B1, SLIT1, SLITRK6, SLN, SLPI, SLURP1, SMAD1, SMAD2, SMAD3, SMAD4, SMAD5, SMAD9, SMARCA1, SMARCA5
57. SMARCD3, SMC1B, SMCP, SMIM24, SMO, SMOC1, SMOC2, SMOX, SMPX, SMTN, SNAP25, SNAPIN, SNCA, SNCAIP, SNCG, SNHG11, SNHG18, SNPH, SNX10, SNX20, SOAT1, SOCS1, SOCS2, SOCS3, SOD3, SOHLH1, SORBS2, SORD, SORL1, SOST, SOSTDC1, SOX1, SOX10, SOX11, SOX15, SOX18, SOX2, SOX3, SOX5, SOX6, SOX7, SOX8, SOX9, SP140, SP7, SP8, SP9, SPAG4, SPAG6, SPARC
58. SPARCL1, SPATA12, SPATA18, SPC25, SPDEF, SPEG, SPHK1, SPIB, SPIC, SPINK1, SPINK4, SPINK8, SPN, SPNS2, SPON2, SPP1, SPRED1, SPRR1A, SPRR1B, SPRY1, SPSB1, SPTBN1, SPTSSB, SRD5A2, SRGAP1, SRGN, SRPX, SRR, SRXN1, SSPN, SSPOP, SSR4, SST, SSTR1, SSTR2, ST18, ST6GALNAC3, ST6GALNAC4, ST6GALNAC5, STAB1, STAB2, STAG3, STAP1, STAR, STARD13, STARD5, STAT1, STAT3, STAT6, STC1
59. STC2, STEAP4, STIM1, STIM2, STK32B, STK40, STMN1, STMN2, STOML3, STRN, STX11, STX1A, STXBP5, STYK1, SUCNR1, SULF1, SULT1A1, SULT1E1, SUPT3H, SV2B, SWAP70, SYCN, SYCP1, SYK, SYN1, SYNE1, SYNM, SYNPO, SYNPR, SYP, SYT1, SYT13, SYT2, SYT7, SYTL2, TAC1, TACC3, TACR1, TACSTD2, TAF7, TAF7L, TAF8, TAGAP, TAGLN, TAL1, TAS1R1, TAS1R2, TAS1R3, TAS2R20, TAS2R4
60. TAT, TBR1, TBX1, TBX18, TBX20, TBX21, TBX3, TBX4, TCAP, TCF15, TCF21, TCF4, TCF7, TCF7L1, TCIRG1, TCL1A, TDRD5, TEAD1, TEC, TEK, TERF1, TERT, TET2, TEX19, TF, TFAP2A, TFAP2C, TFCP2L1, TFE3, TFF1, TFF2, TFF3, TFR2, TFRC, TG, TGFA, TGFB1, TGFB2, TGFBI, TGFBR1, TGFBR2, TGFBR3, TGM1, TGM5, TH, THBD, THBS1, THBS2, THRA, THRB
61. THSD1, THSD4, THSD7A, THY1, TIAM2, TIE1, TIMD4, TIMP3, TKFC, TLR1, TLR2, TLR3, TLR4, TLR5, TLR6, TLR7, TLR9, TM4SF1, TM4SF20, TM4SF4, TM4SF5, TM6SF2, TM7SF2, TMEM100, TMEM106A, TMEM119, TMEM125, TMEM156, TMEM163, TMEM184A, TMEM212, TMEM213, TMEM26, TMEM278, TMEM45B, TMEM63A, TMEM97, TMPRSS2, TNC, TNF, TNFAIP2, TNFAIP6, TNFAIP8L3, TNFRSF10A, TNFRSF11A, TNFRSF11B, TNFRSF12A, TNFRSF13B, TNFRSF13C, TNFRSF14
62. TNFRSF17, TNFRSF19, TNFRSF1A, TNFRSF4, TNFRSF8, TNFRSF9, TNFSF10, TNFSF11, TNFSF14, TNFSF8, TNNC1, TNNI1, TNNI3, TNNT2, TNP1, TNP2, TNR, TNS1, TNS2, TNXB, TOB1, TOP2A, TOX3, TP53INP2, TP63, TPH1, TPH2, TPM1, TPM2, TPM4, TPO, TPSAB1, TPSB2, TPSG1, TRAC, TRAF1, TRAF4, TRANK1, TRARG1, TRBC1, TRBC2, TRDC, TRDN, TREH, TREM1, TREM2, TREML1, TREML2, TREML4, TRIB2
63. TRIL, TRIM28, TRIM29, TRIM32, TRIM6, TRIM63, TRIM71, TRIP10, TROAP, TRPA1, TRPC6, TRPM1, TRPM5, TRPM6, TRPM8, TRPV1, TRPV4, TRPV5, TSHB, TSHR, TSHZ1, TSLP, TSPAN1, TSPAN15, TSPAN33, TSPAN8, TSPAN9, TSPO, TTC21B, TTC36, TTC7A, TTF1, TTN, TTR, TUBA1B, TUBB, TUBB1, TUBB3, TUBB4A, TUBB4B, TULP3, TULP4, TWIST2, TXK, TXLNB, TXNIP, TYMS, TYR, TYRO3, TYROBP
64. UBD, UBE2C, UBE2O, UCP1, UCP2, UCP3, UFL1, UGT1A1, UGT1A8, UGT2B17, UMOD, UMODL1, UNC13A, UNC13B, UNC5B, UNC93A, UPB1, UPK1A, UPK1B, UPK2, UPK3A, UPK3B, UROD, USE1, USHBP1, USP18, UTF1, UXT, VAMP1, VAMP2, VASN, VAV1, VCAM1, VCAN, VDR, VEGFA, VEGFC, VGF, VIL1, VIM, VIP, VIT, VLDLR, VNN1, VPREB1, VPREB3, VSIG4, VSNL1, VSTM2L, VSX2
65. VTCN1, VTN, VWA1, VWA5A, VWA5B2, VWF, WFDC1, WFDC2, WIF1, WIPF1, WNK1, WNK4, WNT1, WNT2, WNT2B, WNT3, WNT5A, WNT6, WNT9B, WRN, WSB2, WT1, WTAP, WWP2, XCL1, XCL2, XCR1, XDH, XYLB, YAP1, YWHAZ, YY2, ZAR1, ZBED4, ZBP1, ZBTB16, ZBTB32, ZBTB44, ZBTB46, ZBTB7A, ZBTB8A, ZDHHC13, ZDHHC9, ZEB2, ZFAT, ZFP42, ZFP91, ZFPM2, ZFX, ZG16
66. ZHX2, ZIC1, ZMYND10, ZNF165, ZNF286A, ZNF296, ZNF423, ZNF503, ZPBP2